SynGO synapse annotation of Slc6a7
Organism: Rattus norvegicus
Type: Gene Ontology causal activity model
Rationale: Stimulation of synaptosomes by high potassium (K), induces release of radiolabelled proline. These data indicate depolarization-induced proline release from SVs. The L-proline transporter is expressed in synaptic vesicles (see linked reference annotation). Therefore these data indicate a function of L-proline in transporting proline into SVs.. Experimental description: Male Wistar (WAG) rats weighing 180-220 g were de- capitated, and visual cortex slices
Gene products: Slc6a7

Annotated activities:
1. activity of Slc6a7 [radioimmunoassay: PMID 6286882]
   part of: protein catabolic process (occurs in synapse) [PMID 6286882]